O-antigen building blocks biosynthesis (PW002089)

Organism: Escherichia coli K-12 MG1655
Source: ECMDB

Reactions of these enzymes among the pathway's metabolites:
1. Glucosamine-1P + Acetyl-CoA => N-Acetyl-glucosamine 1-phosphate + Coenzyme A + Hydrogen ion; enzyme: Bifunctional protein glmU (glmU)
2. N-Acetyl-glucosamine 1-phosphate + Uridine triphosphate + Hydrogen ion => Uridine diphosphate-N-acetylglucosamine + Pyrophosphate; enzyme: Bifunctional protein glmU (glmU)
3. UDP-α-D-galactose <=> UDP-D-Galacto-1,4-furanose; enzyme: UDP-galactopyranose mutase (glf)

Proteins:
Bifunctional protein glmU (glmU, b3730, P0ACC7); Glucosamine--fructose-6-phosphate aminotransferase [isomerizing] (glmS, b3729, P17169); Glucose-1-phosphate thymidylyltransferase 1 (rmlA1, b2039, P37744); Glucose-6-phosphate isomerase (pgi, b4025, P0A6T1); Phosphoglucosamine mutase (glmM, b3176, P31120); UDP-galactopyranose mutase (glf, b2036, P37747); dTDP-4-dehydrorhamnose 3,5-epimerase (rfbC, b2038, P37745); dTDP-4-dehydrorhamnose reductase (rfbD, b2040, P37760)

Metabolites:
Acetyl-CoA; Coenzyme A; D-tagatofuranose 6-phosphate; Glucosamine-1P; Hydrogen ion; L-Glutamate; L-Glutamine; N-Acetyl-glucosamine 1-phosphate; NAD; NADP; NADPH; Pyrophosphate; Thymidine 5'-triphosphate; UDP-D-Galacto-1,4-furanose; UDP-α-D-galactose; Uridine diphosphate-N-acetylglucosamine; Uridine triphosphate; Water; dTDP-D-Glucose